Reaction: a (2'R)-2'-hydroxy-phytoceramide + 2 an oxidized b-type cytochrome + H2O = 2 a reduced b-type cytochrome + a phytoceramide + O2
Not balanced or not checked.

The same reaction in each source database:
- MetaCyc: a phytoceramide + dioxygen + 2 a ferrocytochrome b5 + 2 H+ => a (2'R)-2'-hydroxy-phytoceramide + H2O + 2 a ferricytochrome b5

Names: 4-hydroxysphinganine ceramide fatty acyl 2-hydroxylase
EC numbers: 1.14.18.6 (4-hydroxysphinganine ceramide fatty acyl 2-hydroxylase)
Source identifiers: MetaCyc RXN3O-4042
MetaNetX MNXR150972
